Regulon: POG1 regulon
Species: Saccharomyces cerevisiae S288C
Database: Gene Ontology annotations (SGD)
Regulator gene: S000001384, Pog1p

Activated targets (3):
- IME1 (S000003854), transcription factor IME1: target of RNA polymerase II cis-regulatory region sequence-specific DNA binding, direct assay, during or as part of sporulation resulting in formation of a cellular spore, PMID 22959267; target of positive regulation of transcription by RNA polymerase II, mutant phenotype, during or as part of sporulation resulting in formation of a cellular spore, PMID 22959267
- CLN1 (S000004812), cyclin CLN1: target of positive regulation of transcription by RNA polymerase II, mutant phenotype, PMID 9927449
- CLN2 (S000006177), cyclin CLN2: target of positive regulation of transcription by RNA polymerase II, mutant phenotype, PMID 9927449
